RNF208 (Homo sapiens): relations recorded in Comparative Toxicogenomics Database
Pathway Commons computed the links between genes from records about chemicals. Many just mean that two genes share a chemical or a treatment in the cited papers.

RNF208 has its expression controlled by TGFB1 [PMID 30165855].
RNF208 is affected by 17beta-estradiol [PMID 30165855]; Lactic Acid [PMID 30851411]; N(alpha)-methyl-L-tryptophan [PMID 31054353]; Resveratrol [PMID 23557933]; aristolochic acid A [PMID 33212167]; benzo[a]pyrene [PMID 27901495]; cadmium atom [PMID 24376830]; caffeine [PMID 35688186]; cisplatin [PMID 27392435]; dicrotophos [PMID 28302478]; hydroquinone O-beta-D-glucopyranoside [PMID 17103032]; lead(0) [PMID 28903495]; urethane [PMID 28818685]; valproic acid [PMID 29154799].